The Aegerolysin (Aegerolysin) Family (TC 1.C.119)

Transporter Classification Database family. Class 1: Channels/Pores; subclass 1.C: Pore-Forming Toxins (Proteins and Peptides). Superfamily: Pleurotolysin Superfamily.

The aegerolysin protein family (from aegerolysin of the mushroom Agrocybe aegerita) comprises proteins of ∼15-20 kDa from various eukaryotic and bacterial taxa. Aegerolysins are distributed among fungal species, and variable numbers of homologs have been reported for species within the same genus. Some aegerolysins have been reported to be hemolytically active against mammalian erythrocytes. However, some function as bi-component proteins that have membrane activity in concert with another protein that contains a membrane attack complex/perforin domain (see TC# 1.C.97). The function of most of aegerolysins is unknown, although some have been suggested to play roles in organismal development. Potential biotechnological applications of aegerolysins have been discussed (Novak et al. 2015). Some mushroom aegerolysins, for example, can be used as markers to detect and label specific membrane lipids. Others can be used as biomarkers of fungal exposure, where their genes can serve as targets for detection of fungi and their progression during infectious diseases. Antibodies against aegerolysins can also be raised as immuno-diagnostic tools. Aegerolysins have been shown to serve as species determination tools for fungal phytopathogen isolates in terms of some closely related species, where commonly used internal transcribed spacer barcoding has failed. Strong promoters that regulate aegerolysin genes can promote secretion of heterologous proteins from fungi and have been successfully applied in simultaneous multi-gene expression techniques (Novak et al. 2015). Aegerolysins, ostreolysin A (OlyA), pleurotolysin A (PlyA), and pleurotolysin B (PlyB) with the membrane-attack-complex/perforin domain are proteins from the mushroom genus Pleurotus. Upon binding to sphingomyelin/cholesterol-enriched membranes, OlyA and PlyA can recruit PlyB to form multimeric bi-component transmembrane pores. Pleurotus aegerolysins OlyA, PlyA2 and erylysin A (EryA) were shown to preferentially bind to artificial lipid membranes containing 50 mol% ceramide phosphoethanolamine (CPE), the main sphingolipid in invertebrate cell membranes. Panevska et al. 2019 found that OlyA6, PlyA2 and EryA bind to insect cells and to artificial lipid membranes with physiologically relevant CPE concentrations, and these aegerolysins permeabilize these membranes when combined with PlyB. These aegerolysin/PlyB complexes show selective toxicity toward western corn rootworm larvae and adults aswell as Colorado potato beetle larvae. Thus, these aegerolysin/PlyB complexes recognize CPE as their receptor molecule in the insect midgut. This mode of binding is different from those described for similar aegerolysin-based bacterial complexes and other Bacillus thuringiensis Cry toxins, which have protein receptors. Targeting of Pleurotus aegerolysins to CPE and formation of transmembrane pores in concert with PlyB suggest the use of aegerolysin/PlyB complexes as novel biopesticides for the control of western corn rootworm and Colorado potato beetle (Panevska et al. 2019). Aegerolysins play a role in promoting the entomopathogenic and antagonistic activity of B. bassiana, which is an active ingredient of bioinsecticides (Kraševec et al. 2021). Ceramide aminoethylphosphonate is a molecular target for pore-forming aegerolysin-based protein complexes (Balbi et al. 2022).